Dipeptidyl-peptidase 1 (gene CTSC, UniProt Q3ZCJ8, BMDBP01835)

Organism: Bos taurus
Type: enzyme
EC: 3.4.14.1
General function: Involved in chloride ion binding
Specific function: Thiol protease. Has dipeptidylpeptidase activity. Can act as both an exopeptidase and endopeptidase. Can degrade glucagon. Plays a role in the generation of cytotoxic lymphocyte effector function (By similarity).

Associated metabolites
Chlorine